Cysteine and methionine metabolism in Mycoplasmoides pneumoniae M129
Subsystem of OptFlux repository model iJW145, a genome-scale metabolic model of Mycoplasmoides pneumoniae M129. It holds 3 reactions and 2 genes.
The model file names no subsystems; reactions are grouped by the subsystem or pathway that their identifiers have in BiGG, VMH, KEGG or MetaCyc, so a group may be only a fragment of its pathway.

1. ATP:L-methione S-adenosyltransferase (R)
   ATP + L-Methionine + H2O => S-Adenosyl-L-methionine + Pyrophosphate + Orthophosphate  (cytosol)
   Genes: MPN060
   KEGG R00177

2. DNA methylierung (Mpn)
   S-Adenosyl-L-methionine + DNA (Mpn) => 5mcDNA (Mpn) + S-Adenosyl-L-homocysteine  (cytosol)
   Genes: MPN108
   KEGG R04858

3. S-Adenosyl-L-homocysteine hydrolase
   S-Adenosyl-L-homocysteine + H2O => L-Homocysteine + Adenosine  (cytosol)
   KEGG R00192

Genes: MPN108, MPN060